A biochemical reaction

Equation
Geraniol + [Reduced NADPH---hemoprotein reductase] + Oxygen <=> (6E)-8-Hydroxygeraniol + [Oxidized NADPH---hemoprotein reductase] + H2O

Compounds
* H2O (C00001, H2O)
* Oxygen (C00007, O2)
* Geraniol (C01500, C10H18O)
* [Reduced NADPH---hemoprotein reductase] (C03024)
* [Oxidized NADPH---hemoprotein reductase] (C03161)
* (6E)-8-Hydroxygeraniol (C17621, C10H18O2)

Substrate-product pairs
* Geraniol / (6E)-8-Hydroxygeraniol (RC01137)

Pathways
* Monoterpenoid biosynthesis (map00902)
* Metabolic pathways (map01100)
* Biosynthesis of secondary metabolites (map01110)

The reaction described above: geraniol,[reduced NADPH---hemoprotein reductase]:oxygen oxidoreductase (8-hydroxylating)
KEGG reaction R08785

Enzymes
* geraniol 8-hydroxylase (EC 1.14.14.83)

Orthologs
* geraniol 8-hydroxylase (CYP76B6, G10H, K15099)

Comment
* geraniol 10-hydroxylase

Cross-references
* RHEA: 32498
